Possible Homo sapiens genes, matched automatically to the figure's text: CARD16, FAR1, PEF1, SFTPA1, FUS, ADARB1, TNFSF14

Caption: Models for the possible action of FAR1. (A) Genetic models of the pathway of phytochrome signal transduction. In the multiple-pathway model (i) specific and shared signaling components can transduce signals independently of one another. In the alternative single-pathway model shown (ii), loci specific to a single phytochrome-signaling pathway (e.g., FAR1) are shown upstream of those components shared by multiple pathways (e.g., PIF3). (B) Speculative molecular modes of action for FAR1. Although we speculate in A that FAR1 is upstream of PIF3 on the basis of genetic data, its biochemical action may lie before that of PIF3 (i) or after it (ii). Either could produce a specific effect on phyA signaling.
Paper: The FAR1 locus encodes a novel nuclear protein specific to phytochrome A signaling. Matthew Hudson, et al. Genes Dev. 1999 Aug 1;13(15):2017-2027. PMC316922, Figure 7
Pathway figure: Models for the possible action of FAR1
